C1b-C2b:*-*:C1b+C5a-C1b+C2y; C5a-C2y:O5a+*-*+O2x:C1b+C1b-C1x+C2b; O1a-O2x:*-C2y:C1y-C1y
KEGG reaction class RC01871 (atom-type changes at the reaction centre, the different atoms and the matched atoms)

## Substrate-product pairs
  Prostaglandin I2 / 6-Keto-prostaglandin F1alpha

## Reactions
  Prostaglandin I2 + H2O <=> 6-Keto-prostaglandin F1alpha (R03521)

## Pathways
  Arachidonic acid metabolism (rn00590)
  Metabolic pathways (rn01100)
